Receptor: Prkcz
Organism: Mus musculus
Protein name: Protein kinase C zeta type

Ligands in cell-cell communication lists:
1. Arachidonic acid: listed by MEBOCOST; metabolite enzyme